HP1BP3: innate immunity interactions
Curated in InnateDB. Organism: Homo sapiens.

APP interacts with HP1BP3 (physical association). protein array, PMID 21832049
BMI1 interacts with HP1BP3 (physical association). coimmunoprecipitation, epithelial cell, prostate gland, PMID 24457600; affinity chromatography technology, PMID 24457600
EED interacts with HP1BP3 (physical association). anti bait coimmunoprecipitation, epithelial cell, prostate gland, PMID 24457600; affinity chromatography technology, PMID 24457600
RNF2 interacts with HP1BP3 (physical association). anti bait coimmunoprecipitation, epithelial cell, prostate gland, PMID 24457600; affinity chromatography technology, PMID 24457600
SUZ12 interacts with HP1BP3 (physical association). anti bait coimmunoprecipitation, epithelial cell, prostate gland, PMID 24457600; affinity chromatography technology, PMID 24457600